Pathway figure: PACAP-38 Induces Transcriptomic Changes in Rat Trigeminal Ganglion Cells Related to Neuroinflammation and Altered Mitochondrial Function Presumably via PAC1/VPAC2 Receptor-Independent Mechanism
Paper: PACAP-38 Induces Transcriptomic Changes in Rat Trigeminal Ganglion Cells Related to Neuroinflammation and Altered Mitochondrial Function Presumably via PAC1/VPAC2 Receptor-Independent Mechanism. Krisztina Takács-Lovász, et al. Int J Mol Sci. 2022 Feb;23(4):2120. PMC8874739, F6
Text mining of the figure suggests these Homo sapiens genes: SPEN, ADRB2, GRIN1, F2R, FGFR1, BCR, CD38, ADCY8, PLOD1, PLCG1, PLCE1, PLCZ1, SPHK1, STIM2, PI3, HRC, CASQ2, ATP2A3, TRDN, RYR1, ASPH, ITPR1, VDAC1, CALM2, TNNC1, MYLK2, PPP3CA, CAMK2G, NOS1, PDE1B, ITPKB

Caption: The KEGG Ca2+signaling pathway was significantly altered in both PACAP-38 and PACAP(6-38)-treated trigeminal ganglion cells. Rectangles in color indicate genes that were significantly changed after treatment (left sides of rectangles represent PACAP-38, while right sides stand for PACAP(6-38)). The red and blue color scale show normalized fold change values for each differentially expressed gene. The KEGG Ca2+signaling pathway also significantly implicated by ranked list enrichment performed on all genes can be found in .
